Compound: Vobasine
KEGG compound C09253

[Properties]
* Formula: C21H24N2O3
* Exact mass: 352.1787
* Mol weight: 352.43

[Cross-references]
* CAS: 2134-83-0
* PubChem: 11444
* ChEBI: 10015
* KNApSAcK: C00001786
* NIKKAJI: J13.796K
